Reaction: (3S)-2,3-epoxy-2,3-dihydrosqualene mutase (cyclizing, delta-amyrin-forming)
KEGG reaction R09915

Equation:
(S)-2,3-Epoxysqualene <=> delta-Amyrin

Compounds:
* (S)-2,3-Epoxysqualene (C01054, C30H50O)
* delta-Amyrin (C20194)

Substrate-product pairs:
* (S)-2,3-Epoxysqualene / delta-Amyrin (RC02720)

Enzymes:
* delta-amyrin synthase (EC 5.4.99.55)

Cross-references:
* RHEA: 31886
